MNXR166568: reaction in the MetaNetX namespace

Reaction: nitrite + a ubiquinone + H2O = a ubiquinol + nitrate
Not balanced or not checked.

The same reaction in each source database:
- Rhea 29119: a ubiquinol + nitrate = a ubiquinone + nitrite + H2O
